Type: metabolite

Targets:
Cav3.1 [CACNA1G] (channel blocker, antagonist; pIC50 5.4; human; PMID 11742980)
Cav3.2 [CACNA1H] (channel blocker, antagonist; pIC50 6.5; human; PMID 11742980)
Cav3.3 [CACNA1I] (channel blocker, antagonist; pIC50 6.0; human; PMID 11742980)
CB1 receptor [CNR1] (agonist, partial agonist; pKi 6.3-7.0; human; PMID 7565624, 8819477)
CB2 receptor [CNR2] (agonist, partial agonist; pKi 5.7-6.4; human; PMID 7565624, 8819477, 7605349)
Glycine Receptor (All subtypes) (subunit-specific, potentiation; pEC50 7.2; α1 and α1β only, no effect on α2 or α3; PMID 18755158)
glycine receptor α1 subunit [GLRA1] (allosteric modulator, potentiation, selective; pEC50 7.4; human)
GPR18 [GPR18] (agonist, full agonist; pEC50 5.4; human; PMID 21595653)
GPR55 [GPR55] (agonist; pEC50 7.7; human; PMID 17876302)
K2P3.1 [KCNK3] (channel blocker, inhibition, non-selective; pIC50 5.6; human; PMID 11226154)
K2P3.1 [KCNK3] (channel blocker; pIC50 6.2; human; PMID 11226154)
K2P9.1 [KCNK9] (inhibitor, non-selective; human; studied at 1-10 µM; PMID 10747866)
Kv1.2 [KCNA2] (channel blocker, pore blocker; pIC50 5.6; human; PMID 8938728)
TRPM8 [TRPM8] (channel blocker, non-selective; human)
TRPV1 [TRPV1] (activator, activation; pEC50 5.0; human; PMID 12761211)
TRPV1 [Trpv1] (activator, agonist; pEC50 5.3; rat; PMID 10440374)
TRPV1 [TRPV1] (activator, agonist; pEC50 5.9; human; PMID 10694225)

Ligand: anandamide